TLR2,6

Organism: Homo sapiens

Regulation:
Liproproteins activates (+) TLR2,6
Monocyte differentiation antigen CD14 activates (+) TLR2,6
TLR2,6 activates (+) MYD88,IRAK (myddosome)

Subunits:
Toll-like receptor 2 (TLR2, UniProt O60603). Cooperates with LY96 to mediate the innate immune response to bacterial lipoproteins and other microbial cell wall components. Cooperates with TLR1 or TLR6 to mediate the innate immune response to bacterial lipoproteins or lipopeptides (PubMed:21078852, PubMed:17889651). Acts via MYD88 and TRAF6, leading to NF-kappa-B activation, cytokine secretion and the inflammatory response. May also activate immune cells and promote apoptosis in response to the lipid moiety of lipoproteins (PubMed:10426995, PubMed:10426996). Recognizes mycoplasmal macrophage-activating lipopeptide-2kD (MALP-2), soluble tuberculosis factor (STF), phenol-soluble modulin (PSM) and B.burgdorferi outer surface protein A lipoprotein (OspA-L) cooperatively with TLR6 (PubMed:11441107). Stimulation of monocytes in vitro with M.tuberculosis PstS1 induces p38 MAPK and ERK1/2 activation primarily via this receptor, but also partially via TLR4 (PubMed:16622205). MAPK activation in response to bacterial peptidoglycan also occurs via this receptor (PubMed:16622205). Acts as a receptor for M.tuberculosis lipoproteins LprA, LprG, LpqH and PstS1, some lipoproteins are dependent on other coreceptors (TLR1, CD14 and/or CD36); the lipoproteins act as agonists to modulate antigen presenting cell functions in response to the pathogen (PubMed:19362712). M.tuberculosis HSP70 (dnaK) but not HSP65 (groEL-2) acts via this protein to stimulate NF-kappa-B expression (PubMed:15809303). Recognizes M.tuberculosis major T-antigen EsxA (ESAT-6) which inhibits downstream MYD88-dependent signaling (shown in mouse) (By similarity). Forms activation clusters composed of several receptors depending on the ligand, these clusters trigger signaling from the cell surface and subsequently are targeted to the Golgi in a lipid-raft dependent pathway. Forms the cluster TLR2:TLR6:CD14:CD36 in response to diacylated lipopeptides and TLR2:TLR1:CD14 in response to triacylated lipopeptides (PubMed:16880211). Required for normal uptake of M.tuberculosis, a process that is inhibited by M.tuberculosis LppM (By similarity).
Toll-like receptor 6 (TLR6, UniProt Q9Y2C9). Participates in the innate immune response to Gram-positive bacteria and fungi. Specifically recognizes diacylated and, to a lesser extent, triacylated lipopeptides (PubMed:20037584). In response to diacylated lipopeptides, forms the activation cluster TLR2:TLR6:CD14:CD36, this cluster triggers signaling from the cell surface and subsequently is targeted to the Golgi in a lipid-raft dependent pathway (PubMed:16880211). Acts via MYD88 and TRAF6, leading to NF-kappa-B activation, cytokine secretion and the inflammatory response. Recognizes mycoplasmal macrophage-activating lipopeptide-2kD (MALP-2), soluble tuberculosis factor (STF), phenol-soluble modulin (PSM) and B.burgdorferi outer surface protein A lipoprotein (OspA-L) cooperatively with TLR2 (PubMed:11441107). In complex with TLR4, promotes sterile inflammation in monocytes/macrophages in response to oxidized low-density lipoprotein (oxLDL) or amyloid-beta 42. In this context, the initial signal is provided by oxLDL- or amyloid-beta 42-binding to CD36. This event induces the formation of a heterodimer of TLR4 and TLR6, which is rapidly internalized and triggers inflammatory response, leading to the NF-kappa-B-dependent production of CXCL1, CXCL2 and CCL9 cytokines, via MYD88 signaling pathway, and CCL5 cytokine, via TICAM1 signaling pathway, as well as IL1B secretion (PubMed:11441107, PubMed:20037584).